Reaction catalysed:
- S-adenosyl-L-methionine + [cytochrome c]-methionine = S-adenosyl-L-homocysteine + [cytochrome c]-S-methyl-methionine

This is EC 2.1.1.123, [cytochrome c]-methionine S-methyltransferase.
Class: Transferases (EC 2.-.-.-) > Transferring one-carbon groups (EC 2.1.-.-) > Methyltransferases (EC 2.1.1.-)
